2-(S-pantetheinyl)-carbapenam-3-carboxylate synthase
EC 4.4.1.44
Also called: thnL (gene name); (2R,3R,5S)-2-(S-pantetheinyl)-carbapenam-3-carboxylate lyase

Reactions in KEGG
  Pantetheine + (3S,5S)-Carbapenam-3-carboxylic acid + S-Adenosyl-L-methionine <=> (2R,3R,5S)-2-(S-Pantetheinyl)-carbapenam-3-carboxylate + 5'-Deoxyadenosine + L-Methionine (R13537)
  Pantetheine + (5R)-Carbapen-2-em-3-carboxylate + S-Adenosyl-L-methionine <=> 6-Desethyl-OA-6129 A + 5'-Deoxyadenosine + L-Methionine (R13538)

Pathways
  Carbapenem biosynthesis (map00332)
  Biosynthesis of secondary metabolites (map01110)

Orthologs
  2-(S-pantetheinyl)-carbapenam-3-carboxylate synthase (thnL, K18563)
